Text mining of the figure suggests these Homo sapiens genes: STAU1, MAVS, IRF3, IRF7, TBK1, TLR3, TES, IFNR

Caption: Upon DNMTi treatment, transposable elements (TEs) are induced to be transcribed and form double-strand RNA (dsRNA). The protein Stau1 and lncRNA TINCR are important for dsRNA stabilisation, and adenosine deaminase acting on RNA 1 (ADAR1) is able to degrade dsRNA. After being identified by toll-like receptor 3 (TLR3) in the endosome and retinoic acid-inducible gene protein I (RIG-I) or melanoma differentiation-associated protein 5 (MDA5) in the cytoplasm, dsRNA hierarchically activates the expression of type I/III interferons (IFN-I/III). Upon recognition of IFN-I/III, JAK-STAT pathway is activated, and Phosphorylated STAT1/2 bind IRF9 and translocate into the nucleus to bind IFN-stimulated response elements (ISRE) to activate interferon-stimulated gene (ISG) transcription. PRC2 polycomb repressive complex 2, MAVS mitochondrial antiviral signalling protein, TLR3 toll-like receptor 3, TRAFs TNF receptor-associated factors, TBK1 TANK binding kinase 1, IRF interferon regulatory factor. Created with BioRender.com.
Paper: Reshaping the tumour immune microenvironment in solid tumours via tumour cell and immune cell DNA methylation: from mechanisms to therapeutics. Fengyun Zhong, et al. Br J Cancer. 2023 Jul 27;129(1):24-37. PMC10307880, F2
Pathway figure: Viral-mimicry response induced by DNMTis
